Target: FBLIM1
Organism: Homo sapiens
Identifier: Q8WUP2
Protein name: Filamin-binding LIM protein 1

Regulation collected from pathway and interaction resources:
1. FERMT2 (Fermitin family homolog 2) activates FBLIM1 [Adhesome, HPRD, Lit-BM-17, SIGNOR, Wang; PMID 12679033, 24165133, 26037143]
2. FERMT1 (Fermitin family homolog 1) activates FBLIM1 [SIGNOR; PMID 24165133]
3. FERMT3 (Fermitin family homolog 3) activates FBLIM1 [SIGNOR; PMID 24165133]
4. AR (Androgen receptor) regulates transcription of FBLIM1 [HTRIdb; PMID 20610535]
5. ESR2 (Estrogen receptor beta) regulates transcription of FBLIM1 [PAZAR; PMID 21235772]
6. GLI1 (Transcription activator GLI1) induces transcription of FBLIM1 [TFactS; PMID 19095649]
7. SMARCA4 (SWI/SNF-related matrix-associated actin-dependent regulator of chromatin subfamily A member 4) regulates transcription of FBLIM1 [PAZAR; PMID 19505939]
8. Binding partners, no direction known: CUTA [HINT, HuRI, IntAct; PMID 33961781, 25416956, 31515488]; LMO3 [HuRI, IntAct; PMID 25416956, 31515488]; VASP [Adhesome, Wang; PMID 16531412]

Intercellular roles and location: intracellular, intracellular intercellular related